# Calophyllin B
KEGG compound C10054
Also called: 6-(3,3-Dimethylallyl)-1,5-dihydroxyxanthone

Properties:
* Formula: C18H16O4
* Exact mass: 296.1049
* Mol weight: 296.32

Classification:
* Lipids > PK  Polyketides > PK13 Aromatic polyketides > PK1306 Dibenzofurans, griseofulvins, dibenzopyrans and xanthones
* Phytochemical compounds > Polyketides > Pyrones > Xanthenes

Cross-references:
* CAS: 17623-60-8
* PubChem: 12240
* KNApSAcK: C00002944
* NIKKAJI: J167.424B
